Pathway figure: Protective Role of Astrocyte-Derived Exosomal microRNA-361 in Cerebral Ischemic-Reperfusion Injury by Regulating the AMPK/mTOR Signaling Pathway and Targeting CTSB
Paper: Protective Role of Astrocyte-Derived Exosomal microRNA-361 in Cerebral Ischemic-Reperfusion Injury by Regulating the AMPK/mTOR Signaling Pathway and Targeting CTSB. Xiancong Bu, et al. Neuropsychiatr Dis Treat. 2020;16:1863-1877. PMC7410492, Figure 8
Candidate Homo sapiens genes, from OCR of the figure and alias matching: PRKAG2, PRKAA1, PRKAA2, PRKAB1, PRKAB2, PRKAG1, PRKAG3, MTOR, CTSB

Caption: The mechanistic diagram highlights that ATCs-derived exosomal miR-361 downregulates AMPK/mTOR signaling pathway by binding to CTSB to reduce nerve damage caused by I/R.Abbreviations: ATC, astrocyte; miR, microRNA; AMPK/mTOR, AMP-activated protein kinase/mammalian target of rapamycin; CTSB, cathepsin B; I/R, ischemic-reperfusion.
